Pot1b (MGI:MGI:1920086)
GO-CAM causal activity model. Organism: Mus musculus.

Annotated activities:
- Pot1b acts causally upstream of or within negative regulation of DNA recombination at telomere [PMID 17053789]
- Pot1b acts causally upstream of or within telomere maintenance in response to DNA damage [PMID 17053789]
- Pot1b acts causally upstream of or within protection from non-homologous end joining at telomere [PMID 17053789]
- Pot1b acts causally upstream of or within telomere capping [PMID 17053789]
- Pot1b acts causally upstream of or within regulation of cell growth [PMID 17053789]
- Pot1b acts causally upstream of or within regulation of GTPase activity [PMID 23954637]
- Pot1b acts causally upstream of or within regulation of phagocytosis [PMID 23954637]
- Pot1b acts causally upstream of or within chromosome organization [PMID 17053789]
- Pot1b acts causally upstream of or within cellular senescence [PMID 17053789]
- Pot1b has protein binding; input Pot1a [PMID 17053789]
- Pot1b has protein binding; input Acd [PMID 17053789]
- Pot1b has single-stranded telomeric DNA binding [PMID 17053789]
- Pot1b has small GTPase binding [PMID 23954637]
Other statements:
- Pot1b (located in chromosome, telomeric region) [PMID 17053789]
- Pot1b (part of nuclear telomere cap complex) [PMID 17053789]